MNXR175097: xenobiotic-transporting ATPase

Reaction: neomycin C [side 1] + H(+) [side 2] + ADP [side 2] + phosphate [side 2] = neomycin C [side 2] + ATP [side 2] + H2O [side 2]
Mass and charge balanced. Transport between compartments.
Compounds:
- neomycin C (MNXM12448; chebi:65077), C23H52N6O13, charge 6, SMILES [NH3+]C[C@H]1O[C@H](O[C@H]2[C@H](O[C@@H]3O[C@H](CO)[C@@H](O[C@H]4O[C@H](C[NH3+])[C@@H](O)[C@H](O)[C@H]4[NH3+])[C@H]3O)[C@@H](O)[C@H]([NH3+])C[C@@H]2[NH3+])[C@H]([NH3+])[C@@H](O)[C@@H]1O
- H(+) (MNXM1; mnx:PROTON), H, charge 1, SMILES [H+]
- ADP (MNXM40333; chebi:456216), C10H12N5O10P2, charge -3, SMILES NC1=NC=NC2=C1N=CN2[C@@H]1O[C@H](COP(=O)([O-])OP(=O)([O-])[O-])[C@@H](O)[C@H]1O
- phosphate (MNXM9; chebi:43474), HO4P, charge -2, SMILES [H]OP(=O)([O-])[O-]
- ATP (MNXM3; chebi:30616), C10H12N5O13P3, charge -4, SMILES NC1=NC=NC2=C1N=CN2[C@@H]1O[C@H](COP(=O)([O-])OP(=O)([O-])OP(=O)([O-])[O-])[C@@H](O)[C@H]1O
- H2O (WATER; mnx:WATER), H2O, charge 0, SMILES [H]O[H]
EC numbers: 3.6.3.44 (Transferred entry: 7.6.2.2)

The same reaction in each source database:
- ModelSEED rxn18795 (xenobiotic-transporting ATPase; 3.6.3.44-RXN.ce.metaexp.CPD-14141_CPD-14141; ATP phosphohydrolase (steroid-exporting); ATP phosphohydrolase (xenobiotic-exporting); MDR protein; P-glycoprotein; PDR protein; multidrug-resistance protein; pleiotropic-drug-resistance protein; steroid-transporting ATPase): H2O [inside] + ATP [inside] + Neomycin C [inside] = ADP [inside] + Phosphate [inside] + H+ [inside] + Neomycin C [outside]
